Data on one enzyme class from the literature (BRENDA) (part 2 of 5)
Reaction: S-ubiquitinyl-[E2 ubiquitin-conjugating enzyme]-L-cysteine + [acceptor protein]-L-lysine = [E2 ubiquitin-conjugating enzyme]-L-cysteine + N6-ubiquitinyl-[acceptor protein]-L-lysine
Function in Homo sapiens: physiological function (Ube4A is required for complete assembly of specific DNA damage repair factors at double-strand break sites and proper internal organization of double-strand break-associated protein foci. UBE4A's recruitment to sites of DNA damage is dependent on primary E3 ligases in the DNA damage repair and promotes enhancement and sustainment of K48- and K63-linked ubiquitin chains at these sites. This step is required for timely recruitment of the RAP80 and BRCA1 proteins and proper organization of RAP80- and BRCA1-associated protein complexes at double-strand break sites. The pathway is required for optimal end-resection at double-strand breaks, and its abrogation leads to up-regulation of the highly mutagenic alternative end-joining repair at the expense of error-free homologous recombination repair) [Baranes-Bachar 2018]; physiological function (enzyme belongs to a family of E3 ligases with a RING-H2 domain related in sequence to the ATL and BTL RING-H2 domains. This family, named CTL, carries a motif YEELL that expands 21 amino acids next to the RING-H2 domain. RNF111 is a SUMO-targeted ubiquitin ligase) [Jimenez-Lopez 2018]; physiological function isoform RCHY1 is an interacting partner of the viral SARS-unique domain (SUD) and papain-like protease (PLpro). Residues 95-144 of RCHY1 and 389-652 of SUD (SUD-NM) are crucial for interaction. Association with SUD increases the stability of RCHY1 and augments RCHY1-mediated ubiquitination as well as degradation of p53. The calcium/calmodulin-dependent protein kinase II delta (CAMK2D) also binds to SUD. The PLpros from SARSCoV, MERS-CoV, and HCoV-NL63 also physically interact with and stabilize RCHY1, and thus trigger degradation of endogenous p53. A SUD-PLpro fusion interacts with RCHY1 more intensively and causes stronger p53 degradation than SARS-CoV PLpro alone. p53 inhibits replication of infectious SARS-CoV as well as of replicons and human coronavirus NL63 [Ma-Lauer 2016]; physiological function (the identity of residues at specific positions in the RING domain can tune activity levels up or down. Substitutions may create a structurally intact BRCA1/BARD1 heterodimer that is inactive in vitro with all E2 enzymes. Substitutions in BRCA1 or BARD1 RING domains may result in hyperactivity, as both proteins have evolved attenuated activity. Loss of attenuation results in decreased product specificity) [Stewart 2017]
Expression in Homo sapiens: up-regulated (the gene encoding RNF43 is upregulated in colon adenocarcinoma as well as in colon adenoma) [Sugiura 2008]; human melanoma cells express four MGRN isoforms [Perez-Oliva 2009]; TEB4 expression does not increase in response to the various stress conditions [Hassink 2005]
Localisation in Homo sapiens: nucleus [Duan 2008, Han 2012]; endoplasmic reticulum [Sugiura 2008, Hassink 2005, Wang 2013]; nucleus (nuclear envelope, isoform NF43 co-exoists with inner nuclear membrane protein emerin) [Sugiura 2008]; nucleus (MGRN1 isoforms containing exon 12 are targeted to the nucleus by the melanocortin receptors) [Perez-Oliva 2009]; membrane (sequence contains 13 predicted transmembrane domains. The N-terminal region of TEB4 is located in the cytoplasm, whereas the C-terminus of TEB4 has a luminal deposition) [Hassink 2005]; isoform TEB4 is notexpressed at the cell surface [Hassink 2005]; cytoplasm [Han 2012, Huang 2013]; mitochondrion [Ham 2016, Lee 2020]
Source tissue in Homo sapiens: blood platelet [Brophy 2008]; testis [Han 2012]; HEK-293T cell [Huang 2013]; HeLa cell [Huang 2013, Fiesel 2014]; HEK-293 cell [Fiesel 2014]
Post-translational modification in Homo sapiens: ubiquitination (RNF43 is ubiquitinated in intact cells) [Sugiura 2008]; ubiquitination (isoform TRIM5 is monoubiquitinated both by itself and by E3 ubiquitin ligase Ro52, and ubiquitination does not lead to proteasomal degradation. Monoubiquitination may be a signal for TRIM5 to translocate from cytoplasmic bodies to the cytoplasm) [Yamauchi 2008]; enzyme is N-terminally mono-ubiquitinated by the ubiquitin conjugating enzyme Ubc16 [Tatham 2008]; phosphoprotein (the E3 ubiquitin ligase activity of isoform c-Cbl is negatively regulated by other domains present in the amino-terminal half of the protein, i.e. the TKB and linker helix domains, and this negative regulation is removed when the protein is phosphorylated on tyrosine residues. Tyrosine phosphorylation alters the conformation of c-Cbl. Mutation of certain conserved tyrosine residues to glutamate can constitutively activate the E3 activity of c-Cbl) [Kassenbrock 2004]
Variants in Homo sapiens: C15A (mutation in the conserved RING-finger domain, loss of autoubiquitination ability) [Yamauchi 2008]; C9A (mutation within the RING domain of TEB4, strongly impairs its own degradation) [Hassink 2005]; Y268E (no increased activity compared to unphosphorylated wild-type) [Kassenbrock 2004]; Y268F (residue Y268 is not required for phosphorylation-induced activation) [Kassenbrock 2004]; Y274E (slightly increased activity compared to unphosphorylated wild-type) [Kassenbrock 2004]; Y291E (no increased activity compared to unphosphorylated wild-type) [Kassenbrock 2004]; Y307E (strongly increased activity compared to unphosphorylated wild-type) [Kassenbrock 2004]; Y337E (strongly increased activity compared to unphosphorylated wild-type) [Kassenbrock 2004]; Y371E (mutant shows constitutive E3 ubiquitin ligase activity while retaining the ability to bind epidermal growth factor receptor. The Y371E mutant also has altered protease sensitivity, resembling the proteolytic pattern seen with tyrosine-phosphorylated c-Cbl wild-type) [Kassenbrock 2004]; Y371E (strongly increased activity compared to unphosphorylated wild-type) [Kassenbrock 2004]; D67E (mutation identified in Thai familial breast cancer patients. The mutation is located in the vicinity of Zn2+ binding site II. The D67E BRCA1 RING protein assumes a preformed structure in the absence of Zn2+. The Zn2+-bound mutant protein is more folded than wild-type, resulting in enhanced proteolytic resistance and dimerization. The mutation retains Zn2+ binding, and barely perturbs the native global structure of the BRCA1 RING domain. The D67E mutation might be a neutral or mild cancer-risk modifier of other defective mechanisms underlying BRCA1-mutation-related breast cancer) [Atipairin 2011]; C431A (mutation eliminates parkin-catalyzed degradation of mitochondria) [Riley 2013]; C431S (mutation eliminates parkin-catalyzed degradation of mitochondria. Mutant forms an ubiquitin oxyester only in presence of mitochondrial toxin CCCP) [Riley 2013]; C61A/C64A (mutation of two adjacent cysteine residues at the conserved zinc-binding position, mutant shows weak activity) [Han 2012]; deletion of the 82 amino acids of the N-terminus of TRIM69, which contain the RING domain, results in loss of activity [Han 2012]; C11A (mutation introduced to reduce the stability of the RING domain, poor activity) [Huang 2013]; deletion of the RING domain reulsts in loss of E3 transferase activity [Huang 2013]; a truncation mutant spanning residues 1-360 and containing the RING finger domain is catalytically active [Nguyen 2014]
Variants in Homo sapiens: I53A (the Ring1b/Bmi1 complex with an I53A mutation in Ring1b has almost no catalytic activity) [Buchwald 2006]; construcution of N-terminal deletion mutants. The N-terminal region of RNF2, including the RING finger domain, is essential for the protein-protein interaction with E2 enzymes [Lee 2001]; S17D (phosphomimetic mutation, stimulates MDM2-mediated polyubiquitination of p53. The stimulation is independent of p53 substrate. Mutation alters the conformation of the isolated N-terminus, it induces increased thermostability of the isolated N-terminal domain, it stimulates the allosteric interaction of MDM2 with the DNA-binding domain of p53 and it stimulates a protein-protein interaction with the E2-ubiquitin complex in the absence of substrate p53 that, in turn, increases hydrolysis of the E2-ubiquitin thioester bond) [Fraser 2014]; A46P (the mutant shows barely detectable autoubiquitination activity compared to the wild type) [Ham 2016]; C431S (the mutant shows barely detectable autoubiquitination activity compared to the wild type) [Ham 2016]; K27N (the mutant shows barely detectable autoubiquitination activity compared to the wild type) [Ham 2016]; K48A (the mutant has higher autoubiquitination activity than the wild type) [Ham 2016]; R33Q (the mutant shows barely detectable autoubiquitination activity compared to the wild type) [Ham 2016]; R42P (the mutant has higher autoubiquitination activity than the wild type) [Ham 2016]; T240R (the mutant shows barely detectable autoubiquitination activity compared to the wild type) [Ham 2016]; L451D (the mutation causes a drastic decrease in the ability of the enzyme to stimulate Ubc13) [Hodge 2016]; R441A (the mutation has little effect on the enzyme activity) [Hodge 2016]; C53A (mutation in Zn2+ coordination site of BARD1, increases E3 ligase activity) [Stewart 2017]; C71A (mutation in Zn2+ coordination site of BARD1, increases E3 ligase activity) [Stewart 2017]; I26A/L63A/K65A (mutations in BRCA1, complete elimination of BRCA1 activity without disrupting its structure) [Stewart 2017]; K65R (activating mutation in BRCA1) [Stewart 2017]; L51W (activating mutation in BRCA1) [Stewart 2017]; L51W/K65R (mutant of BRCA1, much more active than either of the individual activating mutants) [Stewart 2017]; a BARD1 construct where the RING domain of is replaced with a five-residue linker to directly connect the helices that normally flank the RING domain retains the ability to bind and promote BRCA1 E3 ligase activity to levels similar to the wild-type enzyme [Stewart 2017]
Variants in Homo sapiens: C608S/C611S (mutation in Zn2+ coordination site, almost complete loss ofactivity) [Moududee 2018]; C632S (mutation in Zn2+ coordination site, almost complete loss of activity) [Moududee 2018]; I610A (mutation abolishes selfubiquitination activity. Residue may play key role to interact with E2 and stabilize ubiquitin in the closed active E2-Ub conformation) [Moududee 2018]; I636A (mutation abolishes selfubiquitination activity) [Moududee 2018]; K639A (mutation reduces selfubiquitination activity) [Moududee 2018]; P645A (mutation abolishes selfubiquitination activity) [Moududee 2018]; Q648A (mutation abolishes selfubiquitination activity. Residue may play key role to interact with E2 and stabilize ubiquitin in the closed active E2-Ub conformation) [Moududee 2018]; V609A (mutation reduces selfubiquitination activity) [Moududee 2018]; V609E (mutation abolishes selfubiquitination activity) [Moududee 2018]; V646E (mutation abolishes selfubiquitination activity) [Moududee 2018]
Subunits in Homo sapiens: isoform RN181 interacts with the KVGFFKR region of platelet integrin alphaIIbbeta3. The integrin is not an endogenous substrate for RN181-directed ubiquitination [Brophy 2008]; isoform RNF43 interacts with HAP95, a chromatin-associated protein interfacing the nuclear envelope. HAP95 is ubiquitinated and subjected to a proteasome-dependent degradation pathway, however, HAP95 is unlikely to serve as a substrate of RNF43 ubiquitin ligase [Sugiura 2008]; x * 97000, SDS-PAGE [Hassink 2005]; dimer (crystallization data) [Foglizzo 2016]; the RING domains of RNF20 and RNF40 can heterodimerize to active dimers [Foglizzo 2016]
Molecular weight in Homo sapiens: 97000 Da (x * 97000, SDS-PAGE) [Hassink 2005]
Crystal structure in Homo sapiens: crystallization of isoform parkin protein residues 141-465 including RING 0 and RING-between-RING domains. The protein is assembled into two compact domain groups separated by linkers. The catalytic network consists of residues C431 and H433. Parkin functions as a RING/HECT hybrid ubiquitin ligase [Riley 2013]; solution structure of the isoform HHARI RING2 domain, the key portion of this E3 ligase required for the RING/HECT hybrid mechanism. The domain possesses two Zn2+-binding sites and a single exposed cysteine used for ubiquitin catalysis. A structural comparison of the RING2 domain with the HECT E3 ligase NEDD4 reveals a near mirror image of the cysteine and histidine residues in the catalytic site. A tandem pair of aromatic residues exists near the C-terminus of the HHARI RING2 domain that is conserved in other RING-in-Between-RING E3 ligases [Spratt 2013]; heterodimeric structure of the complex of Ring1b and Bmi1. Complex formation depends on an N-terminal arm of Ring1b that embraces the Bmi1 Ring-domain. Catalytic activity resides in Ring1b and not in Bmi1 [Buchwald 2006]; in complex with polycomb group RING finger proteins PCGF5 or PCGF4 and E2 enzyme UbcH5. RING1B binds directly to UbcH5c, with the PCGF partner making no contacts with the E2. The catalytically critical hydrogen bond between RING1B R91 and the backbone carbonyl of UbcH5c Q92 is present in both the structures, consistent with an activated conformation of the E2. Differences between the PCGF4 and PCGF5 ternary complex structures are found at the N termini of the PCGF and RING1B [Taherbhoy 2015]; RNF8(345-485)/Ubc13-Ub complex, hanging drop vapor diffusion method, using [Hodge 2016]; hanging drop vapor diffusion method, using either 1.0-1.4 M potassium/sodium tartrate /0.1M CHES pH 9.5 /0.2M LiSO4, or 0.5-0.55 M trisodium citrate/0.1 M citric acid pH 5.2/0.2 M lithium acetate, at room temperature [Duda 2013]; structures of MUL1-RING domain and of its complex with the cognate E2 enzyme UbeD2 [Lee 2020]; crystal structure of ZNRF1 C-terminal domain in complex with Ube2N. The domain binds Ube2N exclusively via its RING domain. The ZNRF1:Ube2N interface contains three salt-bridges/H-bonds involving Glu183 of ZNRF1 and Arg14/Lys10 of Ube2N [Behera 2018]; structure of the RING domain (residues 907-975) at a resolution of 1.8 A. The core RING domain resembles other RING domains, with two zinc ions coordinated in a cross-braced arrangement by one His and seven Cys side chains. Residues in the core RING domain, the N-terminal alpha-helix, and the C-terminal tail comprise the dimer interface [Foglizzo 2016]
Crystal structure in Homo sapiens: structure of dimeric Ring finger domain of MEX3C and comparison with the complex structure of MDM2/MDMX-UbcH5b-Ub. The Ring finger domain of MEX3C acts as a ubiquitin E3 ligase in vitro, cooperating with E2 enzymes UbcH5b and UbcH5c to mediate ubiquitination [Moududee 2018]; structures of the TRIM23 RING domain in isolation and in complex with an E2-ubiquitin conjugate. TRIM23 enzymatic activity requires RING dimerization. The two RING domains have distinct interactions with the E2-ubiquitin conjugate and cooperate in facilitating the ubiquitination reaction [Dawidziak 2017]
Cloning in Homo sapiens: expression in COS-7 cell and 293-T cell [Duan 2008]; expression in HEK-293T cell [Yamauchi 2008]; expression in HEK-293T cell and HBL human melanoma cell [Perez-Oliva 2009]; expression in HeLa cells [Hassink 2005]; expression in Escherichia coli [Li 2007, Nguyen 2014, Dawidziak 2017]; expressed in HEK-293T and HeLa cells [Ham 2016]
Application in Homo sapiens: medicine (the gene encoding RNF43 is upregulated in colon adenocarcinoma as well as in colon adenoma) [Sugiura 2008]; medicine (mutation D76E has been identified in Thai familial breast cancer patients. The mutation is located in the vicinity of Zn2+ binding site II. The D67E BRCA1 RING protein assumes a preformed structure in the absence of Zn2+. The Zn2+-bound mutant protein is more folded than wild-type, resulting in enhanced proteolytic resistance and dimerization. The mutation retains Zn2+ binding, and barely perturbs the native global structure of the BRCA1 RING domain. The D67E mutation might be a neutral or mild cancer-risk modifier of other defective mechanisms underlying BRCA1-mutation-related breast cancer) [Atipairin 2011]; medicine (human T lymphotropic virus type 1 trans-activator/oncoprotein, Tax, stimulates ring finger protein RNF8, and E2 conjugating enzymes, Ubc13:Uev1A and Ubc13:Uev2, for TGFbeta-activated kinase TAK1 and i-kappaB kinase IKK activation. In vitro, the combination of Tax and RNF8 greatly stimulates TAK1, IKK, I-kappaBalpha and JNK phosphorylation. In vivo, RNF8 over-expression augments while RNF8 ablation drastically reduces canonical NF-kappaB activation by Tax. Activation of the non-canonical NF-kappaB pathway by Tax, however, is unaffected by the loss of RNF8. Tax greatly stimulates RNF8 and Ubc13:Uev1A/Uev2 to assemble long K63-polyubiquitin chains. Co-transfection of Tax with increasing amounts of RNF8 greatly induces K63-polyubiquitin assembly in a dose-dependent manner) [Ho 2015]; analysis (development of a structure decomposition method that utilizes network analysis and computational thermodynamic measures of fold stability changes upon amino acids alterations) [Chasapis 2018]; medicine (successive pruning of the RING structure network of cancer-associated E3 enzymes BRCA1, MDM2, and cIAP2 leads to a core for each RING domain. Substitutions of core residues are associated with cancers according to COSMIC catalog. 80% of the residues located in the core RING subnetworks are nonconserved within E3 RING domains. Core residues for BRCA1 are Thr37, Lys38, Ile68 and Leu73) [Chasapis 2018]; medicine (successive pruning of the RING structure network of cancer-associated E3 enzymes BRCA1, MDM2, and cIAP2 leads to a core for each RING domain. Substitutions of core residues are associated with cancers according to COSMIC catalog. 80% of the residues located in the core RING subnetworks are nonconserved within E3 RING domains. Core residues for cIAP2 are Ser566, I567, Val568, Arg600 and Thr601) [Chasapis 2018]
Application in Homo sapiens: medicine (successive pruning of the RING structure network of cancer-associated E3 enzymes BRCA1, MDM2, and cIAP2 leads to a core for each RING domain. Substitutions of core residues are associated with cancers according to COSMIC catalog. 80% of the residues located in the core RING subnetworks are nonconserved within E3 RING domains. Core residues for MDM2 are Pro437, Asn447, Gly448, Ala460, Cys461, Ile485) [Chasapis 2018]; medicine (low UBE4B gene expression is associated with poor outcomes in patients with neuroblastoma and with worse outcomes in all patient subgroups. UBE4B protein expression is associated with neuroblastoma tumor differentiation, and decreased UBE4B protein levels are associated with high-risk features. UBE4B protein levels are also associated with levels of phosphorylated ERK) [Woodfield 2016]; medicine human coronaviruses antagonize the viral inhibitor p53 via stabilizing RCHY1 and promoting RCHY1-mediated p53 degradation [Ma-Lauer 2016]; medicine (hyperactive mutations L51W and K65R are capable of rescuing the ligase activity of two cancer-associated variants, C61G and C64G. BRCA1 that contains both a cancer variation and the hyperactive substitutions activates the E2 Ube2d to build polyubiquitin chains as well as wild-type BRCA1. Both activating substitutions L51W and K65R are necessary to restore activity of the cancer variants to the level seen in wild-type) [Stewart 2017]

Enzyme: EC 2.3.2.27: RING-type E3 ubiquitin transferase.
Names used in Homo sapiens: TRIM25 [Gack 2007]; HSPC238 [Brophy 2008]; RN181 [Brophy 2008]; TRIM22 [Duan 2008]; RNF43 [Sugiura 2008]; TRIM5 [Yamauchi 2008]; TRIM5alpha [Yamauchi 2008]; tripartite motif-containing protein 5 [Yamauchi 2008]; CHIP [Tatham 2008]; mahogunin ring finger-1 [Perez-Oliva 2009]; MGRN1 [Perez-Oliva 2009]; MARCH6 [Hassink 2005]; TEB4 [Hassink 2005]; c-Cbl [Kassenbrock 2004]; ring-finer protein 55 [Kassenbrock 2004]; BRCA1 [Atipairin 2011, Temboot 2017]; breast cancer susceptibility protein 1 [Atipairin 2011]; Pirh2 [Jung 2010]; Parkin [Riley 2013, Fiesel 2014, Ham 2016]; Parkinson juvenile disease protein 2 [Riley 2013]; AMFR [Li 2007, Wang 2015]; gp78 [Li 2007, Wang 2015]; RNF45 [Li 2007]; ARIH1 [Spratt 2013]; HHARI [Spratt 2013]; Human Homologue of Drosophila Ariadne [Spratt 2013]; TRIM69 [Han 2012]; DEAR1 [Huang 2013]; TRIM62 [Huang 2013]; E3 ubiquitin-protein ligase RNF25 [Nguyen 2014]; Ring finger protein 186 [Wang 2013]; RNF186 [Wang 2013]; Ring1B [Buchwald 2006, Taherbhoy 2015]; RNF2 [Buchwald 2006, Lee 2001]; E3 ubiquitin-protein ligase Mdm2 [Fraser 2014]; Mdm2 [Fraser 2014]; RNF8 [Ho 2015, Hodge 2016]; E3 ubiquitin ligase [Ham 2016]; RING E3 ubiquitin ligase [Hodge 2016]; HHARI (Human Homolog of Ariadne) [Duda 2013]; RING-IBR-RING ubiquitin ligase [Duda 2013]; FANCL [Jiang 2017]; MUL1 [Lee 2020]; breast cancer type 1 susceptibility protein [Temboot 2017]; ZNRF1 [Behera 2018]; BIRC3 [Chasapis 2018]; cIAP2 [Chasapis 2018]; UBE4B [Woodfield 2016]; BRE1A [Foglizzo 2016]; RNF20 [Foglizzo 2016]; Ube4A [Baranes-Bachar 2018]; RBX1 [Baek 2020]; E3 ubiquitin-protein ligase Arkadia [Jimenez-Lopez 2018]; RNF111 [Jimenez-Lopez 2018]; RCHY1 [Ma-Lauer 2016]; MEX3C [Moududee 2018]; Trim23 [Dawidziak 2017]

References:
[Gack 2007] Gack, M.U.; Shin, Y.C.; Joo, C.H.; Urano, T.; Liang, C.; Sun, L.; Takeuchi, O.; Akira, S.; Chen, Z.; Inoue, S.; Jung, J.U. TRIM25 RING-finger E3 ubiquitin ligase is essential for RIG-I-mediated antiviral activity (2007), Nature, 446, 916-920.
[Brophy 2008] Brophy, T.M.; Raab, M.; Daxecker, H.; Culligan, K.G.; Lehmann, I.; Chubb, A.J.; Treumann, A.; Moran, N. RN181, a novel ubiquitin E3 ligase that interacts with the KVGFFKR motif of platelet integrin alpha(IIb)beta3 (2008), Biochem. Biophys. Res. Commun., 369, 1088-1093.
[Duan 2008] Duan, Z.; Gao, B.; Xu, W.; Xiong, S. Identification of TRIM22 as a RING finger E3 ubiquitin ligase (2008), Biochem. Biophys. Res. Commun., 374, 502-506.
[Sugiura 2008] Sugiura, T.; Yamaguchi, A.; Miyamoto, K. A cancer-associated RING finger protein, RNF43, is a ubiquitin ligase that interacts with a nuclear protein, HAP95 (2008), Exp. Cell Res., 314, 1519-1528.
[Yamauchi 2008] Yamauchi, K.; Wada, K.; Tanji, K.; Tanaka, M.; Kamitani, T. Ubiquitination of E3 ubiquitin ligase TRIM5alpha and its potential role (2008), FEBS J., 275, 1540-1555.
[Tatham 2008] Tatham, M.H.; Geoffroy, M.C.; Shen, L.; Plechanovova, A.; Hattersley, N.; Jaffray, E.G.; Palvimo, J.J.; Hay, R.T. RNF4 is a poly-SUMO-specific E3 ubiquitin ligase required for arsenic-induced PML degradation (2008), Nat. Cell Biol., 10, 538-546.
[Perez-Oliva 2009] Perez-Oliva, A.B.; Olivares, C.; Jimenez-Cervantes, C.; Garcia-Borron, J.C. Mahogunin ring finger-1 (MGRN1) E3 ubiquitin ligase inhibits signaling from melanocortin receptor by competition with Galphas (2009), J. Biol. Chem., 284, 31714-31725.
[Hassink 2005] Hassink, G.; Kikkert, M.; Van Voorden, S.; Lee, S.; Spaapen, R.; Van Laar, T.; Coleman, C.; Bartee, E.; Früh, K.; Chau, V.; Wiertz, E. TEB4 is a C4HC3 RING finger-containing ubiquitin ligase of the endoplasmic reticulum (2005), Biochem. J., 388, 647-655.
[Kassenbrock 2004] Kassenbrock, C.; Anderson, S. Regulation of ubiquitin protein ligase activity in c-Cbl by phosphorylation-induced conformational change and constitutive activation by tyrosine to glutamate point mutations (2004), J. Biol. Chem., 279, 28017-28027.
[Atipairin 2011] Atipairin, A.; Canyuk, B.; Ratanaphan, A. Substitution of aspartic acid with glutamic acid at position 67 of the BRCA1 RING domain retains ubiquitin ligase activity and zinc(II) binding with a reduced transition temperature (2011), J. Biol. Inorg. Chem., 16, 217-226.
[Jung 2010] Jung, Y.; Liu, G.; Chen, X. Pirh2 E3 ubiquitin ligase targets DNA polymerase eta for 20S proteasomal degradation (2010), Mol. Cell. Biol., 30, 1041-1048.
[Riley 2013] Riley, B.E.; Lougheed, J.C.; Callaway, K.; Velasquez, M.; Brecht, E.; Nguyen, L.; Shaler, T.; Walker, D.; Yang, Y.; Regnstrom, K.; Diep, L.; Zhang, Z.; Chiou, S.; Bova, M.; Artis, D.R.; Yao, N.; Baker, J.; Yednock, T.; Johnston, J.A. Structure and function of Parkin E3 ubiquitin ligase reveals aspects of RING and HECT ligases (2013), Nat. Commun., 4, 1982.
[Li 2007] Li, W.; Tu, D.; Brunger, A.; Ye, Y. A ubiquitin ligase transfers preformed polyubiquitin chains from a conjugating enzyme to a substrate (2007), Nature, 446, 333-337.
[Spratt 2013] Spratt, D.E.;, Mercier, P.; Shaw, G.S. Structure of the HHARI catalytic domain shows glimpses of a HECT E3 ligase (2013), PLoS One, 15, e74047.
[Han 2012] Han, Y.; Li, R.; Gao, J.; Miao, S.; Wang, L. Characterisation of human RING finger protein TRIM69, a novel testis E3 ubiquitin ligase and its subcellular localisation (2012), Biochem. Biophys. Res. Commun., 429, 6-11.
[Huang 2013] Huang, F.; Xiao, H.; Sun, B.L.; Yang, R.G. Characterization of TRIM62 as a RING finger E3 ubiquitin ligase and its subcellular localization (2013), Biochem. Biophys. Res. Commun., 432, 208-213.
[Nguyen 2014] Nguyen, L.; Plafker, K.S.; Starnes, A.; Cook, M.; Klevit, R.E.; Plafker, S.M. The ubiquitin-conjugating enzyme, UbcM2, is restricted to monoubiquitylation by a two-fold mechanism that involves backside residues of E2 and Lys48 of ubiquitin (2014), Biochemistry, 53, 4004-4014.
[Wang 2013] Wang, P.; Wu, Y.; Li, Y.; Zheng, J.; Tang, J. A novel RING finger E3 ligase RNF186 regulate ER stress-mediated apoptosis through interaction with BNip1 (2013), Cell. Signal., 25, 2320-2333.
[Buchwald 2006] Buchwald, G.; van der Stoop, P.; Weichenrieder, O.; Perrakis, A.; van Lohuizen, M.; Sixma, T.K. Structure and E3-ligase activity of the Ring-Ring complex of polycomb proteins Bmi1 and Ring1b (2006), EMBO J., 25, 2465-2474.
[Lee 2001] Lee, S.J.; Choi, J.Y.; Sung, Y.M.; Park, H.; Rhim, H.; Kang, S. E3 ligase activity of RING finger proteins that interact with Hip-2, a human ubiquitin-conjugating enzyme (2001), FEBS Lett., 503, 61-64.
[Wang 2015] Wang, Y.; Kim, S.M.; Trnka, M.J.; Liu, Y.; Burlingame, A.L.; Correia, M.A. Human liver cytochrome P450 3A4 ubiquitination: molecular recognition by UBC7-gp78 autocrine motility factor receptor and UbcH5a-CHIP-Hsc70-Hsp40 E2-E3 ubiquitin ligase complexes (2015), J. Biol. Chem., 290, 3308-3332.
[Fiesel 2014] Fiesel, F.; Moussaud-Lamodiere, E.; Ando, M.; Springer, W. A specific subset of E2 ubiquitin-conjugating enzymes regulate Parkin activation and mitophagy differently (2014), J. Cell Sci., 127, 3488-3504.
[Fraser 2014] Fraser, J.; Worrall, E.; Lin, Y.; Landre, V.; Pettersson, S.; Blackburn, E.; Walkinshaw, M.; Muller, P.; Vojtesek, B.; Ball, K.; Hupp, T. Phosphomimetic mutation of the N-terminal lid of MDM2 enhances the polyubiquitination of p53 through stimulation of E2-ubiquitin thioester hydrolysis (2014), J. Mol. Biol., 427, 1728-1747.
[Taherbhoy 2015] Taherbhoy, A.; Huang, O.; Cochran, A. BMI1-RING1B is an autoinhibited RING E3 ubiquitin ligase (2015), Nat. Commun., 6, 7621.
[Ho 2015] Ho, Y.K.; Zhi, H.; Bowlin, T.; Dorjbal, B.; Philip, S.; Zahoor, M.A.; Shih, H.M.; Semmes, O.J.; Schaefer, B.; Glover, J.N.; Giam, C.Z. HTLV-1 tax stimulates ubiquitin E3 ligase, ring finger protein 8, to assemble lysine 63-linked polyubiquitin chains for TAK1 and IKK activation (2015), PLoS Pathog., 11, e1005102.
[Ham 2016] Ham, S.J.; Lee, S.Y.; Song, S.; Chung, J.R.; Choi, S.; Chung, J. Interaction between RING1 (R1) and the ubiquitin-like (UBL) domains is critical for the regulation of parkin activity (2016), J. Biol. Chem., 291, 1803-1816.
[Hodge 2016] Hodge, C.D.; Ismail, I.H.; Edwards, R.A.; Hura, G.L.; Xiao, A.T.; Tainer, J.A.; Hendzel, M.J.; Glover, J.N. RNF8 E3 ubiquitin ligase stimulates Ubc13 E2 conjugating activity that is essential for DNA double-strand break signaling and BRCA1 tumor suppressor recruitment (2016), J. Biol. Chem., 291, 9396-9410.
[Duda 2013] Duda, D.M.; Olszewski, J.L.; Schuermann, J.P.; Kurinov, I.; Miller, D.J.; Nourse, A.; Alpi, A.F.; Schulman, B.A. Structure of HHARI, a RING-IBR-RING ubiquitin ligase: autoinhibition of an Ariadne-family E3 and insights into ligation mechanism (2013), Structure, 21, 1030-1041.
[Jiang 2017] Jiang, J.; Bellani, M.; Li, L.; Wang, P.; Seidman, M.M.; Wang, Y. Arsenite binds to the RING finger domain of FANCL E3 ubiquitin ligase and inhibits DNA interstrand crosslink repair (2017), ACS Chem. Biol., 12, 1858-1866 .
[Lee 2020] Lee, S.; Lee, C.; Ryu, K.; Chi, S. The RING domain of mitochondrial E3 ubiquitin ligase 1 and its complex with Ube2D2 Crystallization and X-ray diffraction (2020), Acta Crystallogr. Sect. F, 76, 1-7 .
[Temboot 2017] Temboot, P.; Lee, R.F.S.; Menin, L.; Patiny, L.; Dyson, P.J.; Ratanaphan, A. Biochemical and biophysical characterization of ruthenation of BRCA1 RING protein by RAPTA complexes and its E3 ubiquitin ligase activity (2017), Biochem. Biophys. Res. Commun., 488, 355-361 .
[Behera 2018] Behera, A.P.; Naskar, P.; Agarwal, S.; Banka, P.A.; Poddar, A.; Datta, A.B. Structural insights into the nanomolar affinity of RING E3 ligase ZNRF1 for Ube2N and its functional implications (2018), Biochem. J., 475, 1569-1582 .
[Chasapis 2018] Chasapis, C.T. Hierarchical core decomposition of RING structure as a method to capture novel functional residues within RING-type E3 ligases a structural systems biology approach (2018), Comput. Biol. Med., 100, 86-91 .
[Woodfield 2016] Woodfield, S.E.; Guo, R.J.; Liu, Y.; Major, A.M.; Hollingsworth, E.F.; Indiviglio, S.; Whittle, S.B.; Mo, Q.; Bean, A.J.; Ittmann, M.; Lopez-Terrada, D.; Zage, P.E. Neuroblastoma patient outcomes, tumor differentiation, and ERK activation are correlated with expression levels of the ubiquitin ligase UBE4B (2016), Genes Cancer, 7, 13-26 .
[Foglizzo 2016] Foglizzo, M.; Middleton, A.; Day, C. Structure and function of the RING domains of RNF20 and RNF40, dimeric E3 ligases that monoubiquitylate Histone H2B (2016), J. Mol. Biol., 428, 4073-4086 .
[Baranes-Bachar 2018] Baranes-Bachar, K.; Levy-Barda, A.; Oehler, J.; Reid, D.A.; Soria-Bretones, I.; Voss, T.C.; Chung, D.; Park, Y.; Liu, C.; Yoon, J.B.; Li, W.; Dellaire, G.; Misteli, T.; Huertas, P.; Rothenberg, E.; Ramadan, K.; Ziv, Y.; Shiloh, Y. The ubiquitin E3/E4 ligase UBE4A adjusts protein ubiquitylation and accumulation at sites of DNA damage, facilitating double-strand break repair (2018), Mol. Cell, 69, 866-878.e7 .
[Baek 2020] Baek, K.; Krist, D.T.; Prabu, J.R.; Hill, S.; Kluegel, M.; Neumaier, L.M.; von Gronau, S.; Kleiger, G.; Schulman, B.A. NEDD8 nucleates a multivalent cullin-RING-UBE2D ubiquitin ligation assembly (2020), Nature, 578, 461-466 .
[Jimenez-Lopez 2018] Jimenez-Lopez, D.; Aguilar-Henonin, L.; Gonzalez-Prieto, J.M.; Aguilar-Hernandez, V.; Guzman, P. CTLs, a new class of RING-H2 ubiquitin ligases uncovered by YEELL, a motif close to the RING domain that is present across eukaryotes (2018), PLoS ONE, 13, e0190969 .
[Ma-Lauer 2016] Ma-Lauer, Y.; Carbajo-Lozoya, J.; Hein, M.; Mueller, M.; Deng, W.; Lei, J.; Meyer, B.; Kusov, Y.; Von Brunn, B.; Bairad, D.; Huenten, S.; Drosten, C.; Hermeking, H.; Leonhardt, H.; Mann, M.; Hilgenfeld, R.; Von Brunn, A. P53 down-regulates SARS coronavirus replication and is targeted by the SARS-unique domain and PLpro via E3 ubiquitin ligase RCHY1 (2016), Proc. Natl. Acad. Sci. USA, 113, E5192-E5201 .
[Stewart 2017] Stewart, M.; Duncan, E.; Coronado, E.; DaRosa, P.; Pruneda, J.; Brzovic, P.; Klevit, R. Tuning BRCA1 and BARD1 activity to investigate RING ubiquitin ligase mechanisms (2017), Protein Sci., 26, 475-483 .
[Moududee 2018] Moududee, S.A.; Jiang, Y.; Gilbert, N.; Xie, G.; Xu, Z.; Wu, J.; Gong, Q.; Tang, Y.; Shi, Y. Structural and functional characterization of hMEX-3C Ring finger domain as an E3 ubiquitin ligase (2018), Protein Sci., 27, 1661-1669 .
[Dawidziak 2017] Dawidziak, D.M.; Sanchez, J.G.; Wagner, J.M.; Ganser-Pornillos, B.K.; Pornillos, O. Structure and catalytic activation of the TRIM23 RING E3 ubiquitin ligase (2017), Proteins, 85, 1957-1961 .